atp2a2a (ZFIN:ZDB-GENE-040426-702)
Organism: Danio rerio
Type: Gene Ontology causal activity model

Annotated activities:
- atp2a2a acts causally upstream of or within regulation of heart contraction [mutant phenotype: PMID 16314582]
- atp2a2a acts causally upstream of or within heart looping [mutant phenotype: PMID 16314582]